A drug

[Properties]
  Formula: C13H16N4O6
  Exact mass: 324.1070
  Mol weight: 324.29

[Efficacy]
  Antibacterial, Antiprotozoal

[Class]
  Antibacterial
  DG01553  5-Nitrofuran antibacterial
  Antiparasitic
  DG01554  5-Nitrofuran antiprotozoal

The drug described above: Levofuraltadone (USAN/INN)
KEGG drug D04714

[Classification]
  Drug groups > Antibacterial > DG01553  5-Nitrofuran antibacterial
  Drug groups > Antiparasitic > DG01554  5-Nitrofuran antiprotozoal
  Antimicrobials > Antibacterials > Bactericidal action > 5-Nitrofurans

[Comment]
  Same as: C19267

[Cross-references]
  CAS: 3795-88-8
  PubChem: 47206539
  ChEBI: 82348
  LigandBox: D04714
  NIKKAJI: J8.257K
